ITSN1: pathway-derived functional interactions
Reactome functional interaction network. Organism: Homo sapiens.

- ITSN1 acts on [activation, catalysis, same complex, shared input] CDC42.
- ITSN1 acts on [activation, same complex, shared input] CBL.
- ITSN1 acts on [catalysis] RAC1, RHOA, RHOB, RHOC, RHOG, RHOQ.
- ITSN1 is acted on by [activation] ARF6, ARFGAP1.
- ITSN1 is functionally linked, without direction, to [same complex, shared input] AAK1, ACTB, ACTG1, ACTR2, ACTR3, ADRB2, AGFG1, AMPH, AP2A1, AP2A2, AP2B1, AP2M1, AP2S1, APOB, AREG, ARPC1A, ARPC1B, ARPC2, ARPC3, ARPC4, ARPC5, ARRB1, ARRB2, AVP, AVPR2, BIN1, BTC, CD3D, CD3G, CD4, CFTR, CHRM2, CLTA, CLTB, CLTC, CLTCL1, CTTN, DAB2, DNAJC6, DNM2, DVL2, EFNB1, EFNB2, EFNB3, EGF, EGFR, EPGN, EPHB2, EPS15L1, EREG, FCHO1, FCHO2, FNBP1, FNBP1L, FZD4, GAK, GAPVD1, GRB2, HBEGF, HGS, HIP1, HIP1R, HSPA8, IGF2R, IL7R, KIAA0319, LDLR, LDLRAP1, LRP2, M6PR, NECAP1, OCRL, PACSIN2, PICALM, PIK3C2A, RAB5A, REPS1, REPS2, RPS27A, SCARB2, SGIP1, SH3GL2, SH3KBP1, SLC18A3, SLC2A8, SNX9, STAM, STAM2, STON2, SYNJ1, SYNJ2, SYT1, SYT2, SYT9, TF, TFRC, TGFA, TGOLN2, TRIP10, UBA52, UBB, UBC, VAMP2, VAMP3, VAMP4, VAMP7, VAMP8, WASL, WNT5A.
- ITSN1 is inhibited by (-) [inhibition, same complex, shared input] EPN1, EPN2, EPS15.
- ITSN1 is inhibited by (-) [inhibition] UBQLN2.